MNXR114560: maltodextrin maltohydrolase

Reaction: D-maltose = Maltodextrin + H2O
Not balanced or not checked.
Compounds:
- D-maltose (MNXM1106000; chebi:17306), C12H22O11, charge 0, SMILES OC[C@H]1O[C@H](O[C@H]2[C@H](O)[C@@H](O)C(O)O[C@@H]2CO)[C@H](O)[C@@H](O)[C@@H]1O
- Maltodextrin (MNXM727734; keggC:C01935), C18H32O16, charge 0, SMILES OC[C@H]1O[C@H](O[C@H]2[C@H](O)[C@@H](O)[C@@H](O[C@H]3[C@H](O)[C@@H](O)C(O)O[C@@H]3CO)O[C@@H]2CO)[C@H](O)[C@@H](O)[C@@H]1O
- H2O (WATER; mnx:WATER), H2O, charge 0, SMILES [H]O[H]
EC numbers: 3.2.1.1 (alpha-amylase); 3.2.1.133 (glucan 1,4-alpha-maltohydrolase); 3.2.1.2 (beta-amylase)

The same reaction in each source database:
- KEGG R11262 (maltodextrin maltohydrolase): Maltodextrin + H2O <=> Maltose
